Equation: 4-deoxy-4-sulfo-D-erythrulose + D-glyceraldehyde 3-phosphate = sulfoacetaldehyde + D-xylulose 5-phosphate
Participants:
- 4-deoxy-4-sulfo-D-erythrulose [4-deoxy-4-sulfo-D-erythrulose(1−)]: CHEBI:190015; formula C4H7O6S, charge -1; SMILES O=C(CO)[C@H](O)CS(=O)(=O)[O-]
- D-glyceraldehyde 3-phosphate [D-glyceraldehyde 3-phosphate(2−)]: CHEBI:59776; formula C3H5O6P, charge -2; SMILES O=C[C@H](O)COP(=O)([O-])[O-]
- sulfoacetaldehyde [sulfonatoacetaldehyde]: CHEBI:58246; formula C2H3O4S, charge -1; SMILES O=CCS(=O)(=O)[O-]
- D-xylulose 5-phosphate [D-xylulose 5-phosphate(2−)]: CHEBI:57737; formula C5H9O8P, charge -2; SMILES O=C(CO)[C@@H](O)[C@H](O)COP(=O)([O-])[O-]
Reaction SMILES (left to right): O=C(CO)[C@H](O)CS(=O)(=O)[O-].[H]C(=O)[C@H](O)COP(=O)([O-])[O-]>>[H]C(=O)CS(=O)(=O)[O-].O=C(CO)[C@@H](O)[C@H](O)COP(=O)([O-])[O-]
Status: approved, chemically balanced.

Enzymes curated in Swiss-Prot (2 proteins, 1 organisms):
- Clostridium sp. (strain MSTE9): sqwG (J0MXK0; physiological direction left-to-right; experimental); sqwH (J1H0Z7; physiological direction left-to-right; experimental)

Enzyme classification: EC 2.2.1.15, 6-deoxy-6-sulfo-D-fructose transketolase
Cross-references: MetaCyc RXN-22970
Comment: Published in: Liu, J., Wei, Y., Ma, K., An, J., Liu, X., Liu, Y., Ang, E.L., Zhao, H. and Zhang, Y. Mechanistically diverse pathways for sulfoquinovose degradation in bacteria. ACS Catal. 11 (2021) 14740–14750. DOI:10.1021/acscatal.1c04321
Rhea entry RHEA:70811.
